Pathway figure: Upregulation of PKR signaling pathway by ethanol displays an age of onset dependent relationship
Paper: Upregulation of PKR signaling pathway by ethanol displays an age of onset dependent relationship. Jeremy W. Duncan, et al. Alcohol Clin Exp Res. ;40(11):2320-2328. PMC5446081, F6

Caption: The accumulation of EtOH-induced reactive oxygen species (ROS) elevates IFN-γ expression which drives the transcription of PKR at IFN-γ Activating Sequence (GAS) elements. IFN-γ also phosphorylates PKR through direct mRNA binding to the regulatory subunit. PKR transcription can also be controlled by Sp1-like transcription factors through Sp1 binding sites. Activated p-PKR can translocate to the nucleus and also induces phosphorylation of eukaryotic translation initiation factor 2α, which inhibits protein translation, leading to cell death. pPKR also increases p53 which causes increased oxidative stress and cell death.
